Organism: Homo sapiens
Category: Drug Action

Compounds and other labels in the diagram
Fospropofol

Pathway: Fospropofol Drug Metabolism Action Pathway (PW145757)